fimepinostat
Type: synthetic organic

Targets:
1. histone deacetylase 1 [HDAC1] (inhibitor, inhibition; pIC50 8.8; human; PMID 22693356)
2. histone deacetylase 10 [HDAC10] (inhibitor, inhibition; pIC50 8.6; human; PMID 22693356)
3. histone deacetylase 11 [HDAC11] (inhibitor, inhibition; pIC50 8.3; human; PMID 22693356)
4. histone deacetylase 2 [HDAC2] (inhibitor, inhibition; pIC50 8.3; human; PMID 22693356)
5. histone deacetylase 3 [HDAC3] (inhibitor, inhibition; pIC50 8.7; human; PMID 22693356)
6. histone deacetylase 6 [HDAC6] (inhibitor, inhibition; pIC50 7.6; human; PMID 22693356)
7. phosphatidylinositol-4,5-bisphosphate 3-kinase catalytic subunit alpha [PIK3CA] (inhibitor, inhibition; pIC50 7.7; human; PMID 22693356)
8. phosphatidylinositol-4,5-bisphosphate 3-kinase catalytic subunit beta [PIK3CB] (inhibitor, inhibition; pIC50 7.3; human; PMID 22693356)
9. phosphatidylinositol-4,5-bisphosphate 3-kinase catalytic subunit delta [PIK3CD] (inhibitor, inhibition; pIC50 7.4; human; PMID 22693356)
10. phosphatidylinositol-4,5-bisphosphate 3-kinase catalytic subunit gamma [PIK3CG] (inhibitor, inhibition; pIC50 6.5; human; PMID 22693356)